Relations of Homo sapiens HSPBAP1 in Comparative Toxicogenomics Database, through Pathway Commons
This database curates links between chemicals and genes. Its gene-to-gene pairs are inferred by rule, often only because both genes are linked to the same chemical, so the cited papers may not show a direct effect.

HSPBAP1 has its state changed by AQP7 [PMID 11972053, 32406909]; AQP9 [PMID 11972053, 19341753, 32406909]; AS3MT [PMID 28537708, 32406909]; CTSL [PMID 23968587, 32406909]; GSTO1 [PMID 16930657, 32406909]; PNP [PMID 12928150, 19248796, 32406909]; SLCO1B1 [PMID 16479312, 32406909].
HSPBAP1 is affected by 2,2',4,4'-Tetrabromodiphenyl ether [PMID 19095052]; 5-aza-2'-deoxycytidine [PMID 23300844]; Copper [PMID 20971185]; Glyphosate [PMID 31874349]; N(alpha)-methyl-L-tryptophan [PMID 31054353]; Resveratrol [PMID 23557933]; Selenium [PMID 19244175]; aflatoxin B1 [PMID 27153756]; arsenite(3-) [PMID 32406909]; atrazine [PMID 22378314]; benzo[a]pyrene [PMID 21632981, 22228805]; bisphenol A [PMID 31601247, 33391824]; cisplatin [PMID 23300844]; copper(II) sulfate [PMID 19549813]; cyclosporin A [PMID 20106945, 22147139, 25562108, 27989131]; cypermethrin [PMID 27704156]; doxorubicin [PMID 29803840]; ethyl methanesulfonate [PMID 23649840]; formaldehyde [PMID 23649840]; methyl methanesulfonate [PMID 23649840]; ozone [PMID 35430440]; paracetamol [PMID 22230336]; perfluorononanoic acid [PMID 32588087]; phenobarbital [PMID 19159669]; quercetin [PMID 21632981].
HSPBAP1 is affected by silicon dioxide [PMID 25895662]; sunitinib [PMID 31533062]; valproic acid [PMID 23179753, 25979313, 29154799].
HSPBAP1 is in a complex with G3BP1.